EC 4.2.1.51: prephenate dehydratase (BRENDA) (part 3 of 3)
Reaction: prephenate = phenylpyruvate + H2O + CO2

Molecular weight:
- 12200 Da (ultracentrifugation); Sphingomonas paucimobilis [Krauss 1980]
- 125000 Da (predicted by dynamic light scattering); Mycobacterium tuberculosis [Vivan 2008]
- 134500 Da (predicted as a tetrameric globular particle); Mycobacterium tuberculosis [Vivan 2008]
- 135000 Da (gel filtration); Sphingomonas paucimobilis [Krauss 1980]
- 137000 Da (minor component, gel filtration); Escherichia coli [Davidson 1972]
- 144000 Da (ultracentrifugation); Cupriavidus necator [Friedrich 1976a]
- 150000 Da (gel filtration); Amycolatopsis methanolica [Euverink 1995]
- 175000 Da (bifunctional enzyme, chorismate mutase:prephenate dehydratase, presence of L-Phe, gel filtration); Acinetobacter calcoaceticus [Ahmad 1988]
- 18000 Da (4 * 18000, bifunctional enzyme prephenate dehydratase-arogenate dehydratase, SDS-PAGE); Pantoea agglomerans [Xia 1991]
- 187000 Da (gel filtration); Cupriavidus necator [Friedrich 1976a]
- 210000 Da (presence of activating molecules, gel filtration); Bacillus subtilis [Fischer 1987, Riepl 1979, Riepl 1978]
- 28300 Da (2 * 28300, SDS-PAGE); Bacillus subtilis [Riepl 1978]
- 28300 Da (8 * 28300, SDS-PAGE); Bacillus subtilis [Riepl 1978]
- 31000 Da (x * 31000, SDS-PAGE); Streptococcus mutans [Shin 2014]
- 31413 Da (x * 31413, ESI mass spectrometry); Methanocaldococcus jannaschii [Kleeb 2006]
- 31415 Da (x * 31415, calculated from sequence); Methanocaldococcus jannaschii [Kleeb 2006]
- 32288 Da (4 * 32288, calculation from nucleotide sequence); Amycolatopsis methanolica [Vrijbloed 1995]
- 34000 Da (4 * 34000, SDS-PAGE); Amycolatopsis methanolica [Euverink 1995]
- 35000 Da (1 * 35000, inactive enzyme in absence of activating molecules); Bacillus subtilis [Fischer 1987]
- 35000 Da (2 * 35000, low activity in absence of activators, high activity in presence of activators); Bacillus subtilis [Riepl 1979]
- 35000 Da (2 * 35000, slightly active); Bacillus subtilis [Fischer 1987]
- 35000 Da (8 * 35000, presence of activating molecules); Bacillus subtilis [Fischer 1987, Riepl 1979]
- 35000 Da (processed to a product of 35000 Dalton during incubation with pea chloroplasts, protected from degradation by thermolysin, organellar targeting sequence); Oryza sativa [Yamada 2008]
- 39000 Da (x * 39000, recombinant wild-type and mutant enzymes, SDS-PAGE); Corynebacterium glutamicum [Hsu 2004]
- 40000 Da (2 * 40000, SDS-PAGE); Escherichia coli [Davidson 1972]
- 40000 Da (wild-type, SDS-PAGE); Oryza sativa [Yamada 2008]
- 420000 Da (gel filtration); Archaeoglobus fulgidus [Lim 2009]
- 43100 Da (x * 43100, SDS-PAGE); Escherichia coli [Zhou 2010]
- 43111 Da (2 * 43111, smallest native species of enzyme, calculation from nucleotide sequence); Escherichia coli [Davidson 1987]
- 43111 Da (8 * 43111, calculation from nucleotide sequence); Escherichia coli [Davidson 1987]
- 45600 Da (gel filtration); Methanocaldococcus jannaschii [Kleeb 2006]
- 55000 Da (absence of activating molecules, gel filtration); Bacillus subtilis [Fischer 1987]
- 55000 Da (dimeric enzyme form, gel filtration); Bacillus subtilis [Riepl 1978]
- 66000 Da (trifunctional enzyme, SDS-PAGE); Archaeoglobus fulgidus [Lim 2009]
- 70946 Da (6 * 70946, calculated from sequence); Archaeoglobus fulgidus [Lim 2009]
- 70950 Da (calculated by sequence); Archaeoglobus fulgidus [Lim 2009]
- 73000 Da (bifunctional enzyme, prephenate dehydratase-arogenate dehydratase, gel filtration); Pantoea agglomerans [Xia 1991]
- 85000 Da (major component, gel filtration); Escherichia coli [Davidson 1972]
- 90000-273000 Da (ultracentrifugation at various experimental conditions, depending on pH, temperature, salt concentration, protein concentration the enzyme undergoes self-association); Escherichia coli [Baldwin 1981]
- 91000 Da (bifunctional enzyme, chorismate mutase:prephenate dehydratase, absence of L-Phe, gel filtration); Acinetobacter calcoaceticus [Ahmad 1988]

pH optimum:
- 6-7; Mycobacterium tuberculosis [Prakash 2005]
- 6.2-8.6; Escherichia coli [Davidson 1987]
- 6.5-8.5; Amycolatopsis methanolica [Euverink 1995]
- 6.6; Pseudomonas sp. [Cerutti 1965]
- 6.8 (potassium phosphate buffer); Corynebacterium glutamicum [Hagino 1974]
- 7 (,Tris-maleate buffer); Corynebacterium glutamicum [Hagino 1974]
- 7-7.5; Haloarcula vallismortis [Jensen 1988]
- 7.5 (assay at); Corynebacterium glutamicum [Hsu 2004]
- 7.7-8.5; Sphingomonas paucimobilis [Krauss 1980]
- 8.2 (assay at); Camellia sinensis [Sharma 2011]
- 8.2 (spectrophotometric activity assay at); Oryza sativa [Yamada 2008]

pH range:
- 5.5-9.5 (spectrophotometric assay performed at several different pH values); Archaeoglobus fulgidus [Lim 2009]
- 6-9; Escherichia coli [Baldwin 1983]
- 6.2-9 (86% of maximal activity at pH 6.2, 65% of maximal activity at pH 9.0); Haloarcula vallismortis [Jensen 1988]

Temperature optimum:
- 30 °C (assay at); Corynebacterium glutamicum [Hsu 2004]
- 30 °C (spectrophotometric activity assay at); Oryza sativa [Yamada 2008]
- 30-33 °C; Corynebacterium glutamicum [Hagino 1974]
- 37 °C (assay at); Escherichia coli, Camellia sinensis [Zhang 2000, Sharma 2011]
- 37-42 °C; Mycobacterium tuberculosis [Prakash 2005]
- 39 °C; Sphingomonas paucimobilis [Krauss 1980]
- 77 °C (assay at); Archaeoglobus fulgidus [Lim 2009]
- 77 °C (spectrophotometric assay at); Archaeoglobus fulgidus [Lim 2009]

pH stability:
- 5-6 (37°C, 5 min stable); Escherichia coli [Baldwin 1983]

Thermal stability:
- 32 °C (60 min, dissociation of 210000 MW enzyme to inactive 35000 Da units); Bacillus subtilis [Riepl 1979]
- 4 °C (diluted enzyme stable for several hours); Bacillus subtilis [Riepl 1979]
- 42 °C (absence of activators, 2 min, 60% loss of activity, presence of l-Phe or L-Tyr, 5-7% loss of activity); Pseudomonas sp. [Cerutti 1965]
- 94 °C (MjPDT unfolds in a two-state manner, Tm: 94°C); Methanocaldococcus jannaschii [Kleeb 2006]

Stability:
- octameric form, whose aggregation is caused by activator molecules is stable, while the dimeric form can be stabilized by glycerol; Bacillus subtilis [Fischer 1987]
- unstable to freezing/thawing; Escherichia coli [Davidson 1972]

Storage:
- -20°C; Escherichia coli, Salmonella enterica subsp. enterica serovar Typhimurium [Gething 1976, Schmit 1969]
- -20°C, 3 mg protein/ml; Escherichia coli [Davidson 1972]
- -20°C, 40% v/v glycerol; Amycolatopsis methanolica [Euverink 1995]
- -20°C, 50 mM phosphate buffer, pH 7.4, 0.7 mg protein/ml, stable for 10 months; Cupriavidus necator [Friedrich 1976a]
- 4°C; Escherichia coli [Stewart 1991]
- 4°C, 20 mM Tris-HCl, pH 8.2, 1 mM EDTA, 10 mM 2-mercaptoethanol, 0.3 M NaCl, 0.02% w/v NaN3, 1 mM dihiothreitol, 2 weeks stable; Escherichia coli [Davidson 1987]
- 4°C, 20% glycerol or presence of L-Met, L-Leu, prephenate, stable for several months; Bacillus subtilis [Fischer 1987]

Crystal structure:
- crystal structures of prephenate dehydratase in a relaxed (R) state; Staphylococcus aureus [Tan 2007]
- crystal structures of prephenate dehydratase in a tense (T) state; Chlorobaculum tepidum [Tan 2007]
- crystallized by the hanging-drop vapour-diffusion method using PEG 400 as a precipitant. The crystal belongs to the orthorhombic space group I222 or I2(1)2(1)2(1), with unit-cell parameters a = 98.26, b = 133.22, c = 225.01 A, and contains four molecules in the asymmetric unit; Mycobacterium tuberculosis [Vivan 2006]
- hanging drop vapor diffusion method, using 15% (w/v) polyethylene glycol 8000, 100 mM magnesium chloride, 100 mM Tris-HCl, pH 7.4; Streptococcus mutans [Shin 2014]

Cloning:
- DNA sequence determination and analysis of the two-domain aroQ/pheA gene, constitutive expression due to the absence of an attenuator region, changes in the ESRP sequence leading to desensitization to inhibition by phenylalanine; Buchnera aphidicola [Jimenez 2000]
- expressed in Corynebacterium glutamicum; Corynebacterium glutamicum, Escherichia coli [Ozaki 1985, Ikeda 1993]
- expressed in different engineered Escherichia coli WSH-Z06 strains (pAP-B, pAP-B01, pAP-B02 and pAP-B03); Escherichia coli [Zhou 2010]
- expressed in Escherichia coli; Corynebacterium glutamicum [Follettie 1986]
- expressed in Escherichia coli (DE3)-RIL, pIS85 expression plasmid; Archaeoglobus fulgidus [Lim 2009]
- expressed in Escherichia coli BL21(DE3) cells; Streptococcus mutans [Shin 2014]
- expressed in Escherichia coli BL21(DE3), pET-23a(+) expression vector; Mycobacterium tuberculosis [Vivan 2008]
- expressed in Escherichia coli, mtr1-D mutant gene, callus transformation by Agrobacterium tumefaciens; Oryza sativa [Yamada 2008]
- expressed in Escherichia coli, PB12 strain, pCR-BluntII-TOPO, additional strains and plasmids listed; Zymomonas mobilis [Chavez-Bejar 2008]
- expression of mutant enzymes in enzyme deficient strain NK6024, subcloning in strain DH5alpha, overexpression of the isolated His-tagged wild-type prephenate dehydratase domain in strain BL21(DE3); Escherichia coli [Zhang 2000]
- expression of the His-tagged wild-type and mutant enzymes in Escherichia coli JM109; Corynebacterium glutamicum [Hsu 2004]
- gene pheA, overproduced in Escherichia coli; Escherichia coli [Stewart 1991]
- generation of transgenic Arabidopsis plants expressing a bacterial feedback-insensitive chorismate mutase/prephenate dehydratase gene (truncated PheA) under the control of the 35S CaMV promoter, fused inframe at the 3' end of the coding sequence to DNA encoding a hemagglutinin epitope tag. Two chimeric constructs: in one, DNA encoding a Rubisco small subunit-3A plastid transit peptide is fused in-frame to the 5' end of the PheA open reading frame to direct the bacterial enzyme in to the plastid where aromatic amino acid biosynthesis is localized. The second construct lacks the Rubisco small subunit-3A plastid transit peptide in order to test whether aromatic amino acid metabolism is strictly localized to the plastid or whether at least some parts of it operate in the cytosol. Both constructs transformed into Arabidopsis plants, and homozygous T2 plants are generated; Escherichia coli [Tzin 2009]
- overexpressed in Escherichia coli; Archaeoglobus fulgidus [Lim 2009]
- overexpressed in Escherichia coli KA13, transformed with the plasmid pAKZ11; Methanocaldococcus jannaschii [Van Vleet 2010]
- pheA gene is cloned and expressed in Escherichia coli; Methanocaldococcus jannaschii [Kleeb 2006]
- the catalytic and regulatory domains of prephenate dehydratase are individually cloned in the NdeI/XhoI sites of pET23a vector and expressed in Escherichia coli BL21(DE3); Mycobacterium tuberculosis [Prakash 2005]

Purification:
- bifunctional enzyme, chorismate mutase:prephenate dehydratase; Cupriavidus necator, Escherichia coli, Acinetobacter calcoaceticus [Friedrich 1976a, Gething 1976, Stewart 1991, Ahmad 1988, Davidson 1987, Davidson 1972]
- bifunctional enzyme, prephenate dehydratase-arogenate dehydratase; Pantoea agglomerans [Xia 1991]
- catalytic and regulatory domains of prephenate dehydratase, individually cloned in the NdeI/XhoI sites of pET23a vector and expressed in Escherichia coli BL21(DE3); Mycobacterium tuberculosis [Prakash 2005]
- gel filtration; Archaeoglobus fulgidus [Lim 2009]
- gel filtration, recombinant protein; Mycobacterium tuberculosis [Vivan 2008]
- gel filtration, SDS-PAGE; Oryza sativa [Yamada 2008]
- Ni-NTA affinity column chromatography, and Superdex 200 gel filtration; Streptococcus mutans [Shin 2014]
- partial; Salmonella enterica subsp. enterica serovar Typhimurium [Schmit 1970, Schmit 1969]
- recombinant His-tagged wild-type and mutant enzymes from Escherichia coli; Corynebacterium glutamicum [Hsu 2004]
- recombinant wild-type prephenate dehydratase domain and the mutant enzymes; Escherichia coli [Zhang 2000]

Application:
- industry (overexpression of pheAfbr and/or wild-type aroF is helpful for the enhancement of the key enzymes in L-phenylalanine biosynthesis, which is an important prerequisite for improved production of L-phenylalanine with engineered strains); Escherichia coli [Zhou 2010]
- synthesis (synthesis of L-Phe); Corynebacterium glutamicum [Ozaki 1985]
- synthesis (synthesis of L-Phe, pheA gene expressed in Corynebacterium glutamicum); Escherichia coli [Ikeda 1993]
- synthesis synthesis of L-phenylalanine (an important amino acid that is widely used in the production of food flavors and pharmaceuticals) by engineered Escherichia coli. Coexpression of Vitreoscilla hemoglobin gene, driven by a tac promoter, with the genes encoding 3-deoxy-D-arabinoheptulosonate-7-phosphate synthetase (aroF) and feedback-resistant chorismate mutase/prephenate dehydratase (pheAfbr), leads to increased productivity of L-phenylalanine and decreased demand for aeration by Escherichia coli CICC10245 Escherichia coli; Escherichia coli [Wu 2018]

Names used:
- ADT1 (the arogenate dehydratase isoform has limited activity with prephenate); Arabidopsis thaliana [Bross 2011]
- ADT2 (the arogenate dehydratase isoform has limited activity with prephenate); Arabidopsis thaliana [Bross 2011]
- ADT6 (the arogenate dehydratase isoform has limited activity with prephenate); Arabidopsis thaliana [Bross 2011]
- AroQ (gene name. Trifunctional enzyme EC 5.4.99.5 (chorismate mutase)/EC 4.2.1.51 (prephenate dehydratase)/EC 1.3.1.12 (prephenate dehydrogenase)); Archaeoglobus fulgidus [Lim 2009]
- chorismate mutase prephenate dehydratase; Vitis vinifera x Vitis vinifera, Vitis vinifera x Vitis riparia [Battilana 2009]
- chorismate mutase-prephenate dehydratase (the enzyme also possesses chorismate mutase activity (EC 5.4.99.5)); Escherichia coli [Zhou 2010]
- Chorismate mutase/prephenate dehydratase; Escherichia coli [Tzin 2009, Wu 2018]
- CM/PDT/PDHG (trifunctional enzyme EC 5.4.99.5 (chorismate mutase)/EC 4.2.1.51 (prephenate dehydratase)/EC 1.3.1.12 (prephenate dehydrogenase)); Archaeoglobus fulgidus [Lim 2009]
- CMPDT (the enzyme also possesses chorismate mutase activity (EC 5.4.99.5)); Escherichia coli [Zhou 2010]
- Cmut1; Pinus pinaster [El-Azaz 2016]
- Ct-PDT; Chlorobaculum tepidum [Tan 2007]
- Gmut11; Pinus pinaster [El-Azaz 2016]
- Gmut9; Pinus pinaster [El-Azaz 2016]
- MjPDT; Methanocaldococcus jannaschii [Kleeb 2006]
- MtbPDT; Mycobacterium tuberculosis [Vivan 2008]
- P-protein; Escherichia coli [Zhang 2000, Liberles 2005]
- P-protein dehydratase; Escherichia coli [Zhang 2000]
- PDT; Archaeoglobus fulgidus, Methanocaldococcus jannaschii, Camellia sinensis, Arabidopsis thaliana, Methanococcus maripaludis, Streptococcus mutans [Lim 2009, Van Vleet 2010, Sharma 2011, Bross 2011, Porat 2004, Shin 2014]
- PDT (bifunctional enzyme, PDT activity with prephenate and ADT activity with arogenate); Oryza sativa [Yamada 2008]
- PDT protein; Archaeoglobus fulgidus, Nanoarchaeum equitans, Oryza sativa [Lim 2009, Yamada 2008]
- PheA; Escherichia coli, Vitis vinifera x Vitis vinifera, Vitis vinifera x Vitis riparia [Zhou 2010, Tzin 2009, Battilana 2009, Wu 2018]
- PheA (the bifunctional PheA protein contains two catalytic domains (chorismate mutase and prephenate dehydratase activities)); Escherichia coli [Liu 2013]
- PpADT-B; Pinus pinaster [El-Azaz 2016]
- PpADT-C; Pinus pinaster [El-Azaz 2016]
- PpADT-G; Pinus pinaster [El-Azaz 2016]
- prephenate dehydratase; Methanocaldococcus jannaschii [Van Vleet 2010]
- prephenate dehydratase (bifunctional enzyme, PDT activity with prephenate and ADT activity with arogenate); Oryza sativa [Yamada 2008]
- prephenate dehydratase 1; Arabidopsis thaliana [Warpeha 2006]
- Sa-PDT; Staphylococcus aureus [Tan 2007]

References:
[Friedrich 1976a] Friedrich, B.; Friedrich, C.G.; Schlegel, H.G. Purification and properties of chorismate mutase-prephenate dehydratase and prephenate dehydrogenase from Alcaligenes eutrophus (1976), J. Bacteriol., 126, 712-722.
[Gething 1976] Gething, M.J.; Davidson, B.E.; Dopheide, T.A.A. Chorismate mutase/prephenate dehydratase from Escherichia coli K12. 1. The effect of NaCl and its use in a new purification involving affinity chromatography on sepharosyl-phenylalanine (1976), Eur. J. Biochem., 71, 317-325.
[Stewart 1991] Stewart, J.; Wilson, D.B.; Ganem, B. Chorismate mutase/prephenate dehydratase from Escherichia coli: subcloning, overproduction and purification (1991), Tetrahedron, 47, 2573-2577.
[Ahmad 1988] Ahmad, S.; Wilson, A.T.; Jensen, R.A. Chorismate mutase: prephenate dehydratase from Acinetobacter calcoaceticus. Purification, properties and immunological cross-reactivity (1988), Eur. J. Biochem., 176, 69-79.
[Davidson 1987] Davidson, B.E. Chorismate mutase-prephenate dehydratase from Escherichia coli (1987), Methods Enzymol., 142, 432-439.
[Jensen 1988] Jensen, R.A.; d'Amato, T.A.; Hochstein, L.I. An extreme-halophile archaebacterium possesses the interlock type or prephenate dehydratase characteristic of gram-positive eubacteria (1988), Arch. Microbiol., 148, 365-371.
[Fischer 1987] Fischer, R.; Jensen, R. Prephenate dehydratase (monofunctional) (1987), Methods Enzymol., 142, 507-512.
[Follettie 1986] Follettie, M.T.; Sinskey, A.J. Molecular cloning and nucleotide sequence of the Corynebacterium glutamicum pheA gene (1986), J. Bacteriol., 167, 695-702.
[Ozaki 1985] Ozaki, A.; Katsumata, R.; Oka, T.; Furuya, A. Cloning of the genes concerend in phenylalanine biosynthesis in Corynebacterium glutamicum and its application to breeding of a phenylalanine producing strain (1985), Agric. Biol. Chem., 49, 2925-2930.
[Baldwin 1983] Baldwin, G.S.; Davidson, B.E. Kinetic studies on the mechanism of chorismate mutase/prephenate dehydratase from Escherichia coli K12 (1983), Biochim. Biophys. Acta, 742, 374-383.
[Baldwin 1981] Baldwin, G.S.; McKenzie, G.H.; Davidson, B.E. The self-association of chorismate mutase/prephenate dehydratase from Escherichia coli K12 (1981), Arch. Biochem. Biophys., 211, 76-85.
[Krauss 1980] Krauss, G.; Suessmuth, R.; Lingens, F. [A prephenate dehydratase from Flavobacterium devorans stimulated by aromatic amino acids (author s transl) (1980), Hoppe-Seyler's Z. Physiol. Chem., 361, 809-818.
[Riepl 1979] Riepl, R.G.; Glover, G.I. Regulation and state of aggregation of Bacillus subtilis prephenate dehydratase in the presence of allosteric effectors (1979), J. Biol. Chem., 254, 10321-10328.
[Riepl 1978] Riepl, R.G.; Glover, G.I. Purification of Prephenate dehydratase from Bacillus subtilis (1978), Arch. Biochem. Biophys., 191, 192-197.
[Hagino 1974] Hagino, H.; Nakayama, K. Regulatory properties of prephenate dehydrogenase and prephenate dehydratase from Corynebacterium glutamicum (1974), Agric. Biol. Chem., 38, 2367-2376.
[Davidson 1972] Davidson, B.E.; Blackburn, E.H.; Dopheide, T.A.A. Chorismate mutase-prephenate dehydratase from Escherichia coli K-12. I. Purification, molecular weight, and amino acid composition (1972), J. Biol. Chem., 247, 4441-4446.
[Schmit 1970] Schmit, J.C.; Artz, S.W.; Zalkin, H. Chorismate mutase-prephenate dehydratase. Evidence for distinct catalytic and regulatory sites (1970), J. Biol. Chem., 245, 4019-4027.
[Schmit 1969] Schmit, J.C.; Zalkin, H. Chorismate mutase-prephenate dehydratase. Partial purification and properties of the enzyme from Salmonella typhimurium (1969), Biochemistry, 8, 174-181.
[Cerutti 1965] Cerutti, P.; Guroff, G. Enzymatic formation of phenylpyruvic acid in Pseudomonas sp. (ATCC11299a) and its regulation (1965), J. Biol. Chem., 240, 3034-3038.
[Xia 1991] Xia, T.; Ahmad, S.; Zhao, G.; Jensen, R.A. A single cyclohexadienyl dehydratase specifies the prephenate dehydratase and arogenate dehydratase components of one of two independent pathways to L-phenylalanine in Erwinia herbicola (1991), Arch. Biochem. Biophys., 286, 461-465.
[Ikeda 1993] Ikeda, M.; Ozaki, A.; Katsumata, R. Phenylalanine production by metabolically engineered Corynebacterium glutamicum with the pheA gene of Escherichia coli (1993), Appl. Microbiol. Biotechnol., 39, 318-323.
[Vrijbloed 1995] Vrijbloed, J.W.; Hylckama Vlieg, J.; Put, J.; Hessels, G.I.; Dijkhuizen, L. Molecular cloning with a pMEA300-derived shuttle vector and characterization of the Amycolatopsis methanolica prephenate dehydratase gene (1995), J. Bacteriol., 177, 6666-6669.
[Euverink 1995] Euverink, G.J.W.; Wolters, D.J.; Dijkhuizen, L. Prephenate dehydratase of the actinomycete Amycolatopsis methanolica: purification and characterization of wild-type and deregulated mutant proteins (1995), Biochem. J., 308, 313-320.
[Hsu 2004] Hsu, S.K.; Lin, L.L.; Lo, H.H.; Hsu, W.H. Mutational analysis of feedback inhibition and catalytic sites of prephenate dehydratase from Corynebacterium glutamicum (2004), Arch. Microbiol., 181, 237-244.
[Zhang 2000] Zhang, S.; Wilson, D.B.; Ganem, B. Probing the catalytic mechanism of prephenate dehydratase by site-directed mutagenesis of the Escherichia coli P-protein dehydratase domain (2000), Biochemistry, 39, 4722-4728.
[Jimenez 2000] Jimenez, N.; Gonzalez-Candelas, F.; Silva, F.J. Prephenate dehydratase from the aphid endosymbiont (Buchnera) displays changes in the regulatory domain that suggest its desensitization to inhibition by phenylalanine (2000), J. Bacteriol., 182, 2967-2969.
[Liberles 2005] Liberles, J.S.; Thorolfsson, M.; Martinez, A. Allosteric mechanisms in ACT domain containing enzymes involved in amino acid metabolism (2005), Amino Acids, 28, 1-12.
[Prakash 2005] Prakash, P.; Pathak, N.; Hasnain, S.E. pheA (Rv3838c) of Mycobacterium tuberculosis encodes an allosterically regulated monofunctional prephenate dehydratase that requires both catalytic and regulatory domains for optimum activity (2005), J. Biol. Chem., 280, 20666-20671.
[Vivan 2006] Vivan, A.L.; Dias, M.V.; Schneider, C.Z.; Filgueira De Azevedo, W.J.; Basso, L.A.; Santos, D.S. Crystallization and preliminary X-ray diffraction analysis of prephenate dehydratase from Mycobacterium tuberculosis H37Rv (2006), Acta Crystallogr. Sect. F, 62, 357-360.
[Kleeb 2006] Kleeb, A.C.; Kast, P.; Hilvert, D. A monofunctional and thermostable prephenate dehydratase from the archaeon Methanocaldococcus jannaschii (2006), Biochemistry, 45, 14101-14110.
[Tan 2007] Tan, K.; Li, H.; Zhang, R.; Gu, M.; Clancy, S.T.; Joachimiak, A. Structures of open (R) and close (T) states of prephenate dehydratase (PDT)-implication of allosteric regulation by L-phenylalanine (2007), J. Struct. Biol., 162, 94-107.
[Warpeha 2006] Warpeha, K.M.; Lateef, S.S.; Lapik, Y.; Anderson, M.; Lee, B.S.; Kaufman, L.S. G-protein-coupled receptor 1, G-protein Galpha-subunit 1, and prephenate dehydratase 1 are required for blue light-induced production of phenylalanine in etiolated Arabidopsis (2006), Plant Physiol., 140, 844-855.
[Chavez-Bejar 2008] Chavez-Bejar, M.I.; Lara, A.R.; Lopez, H.; Hernandez-Chavez, G.; Martinez, A.; Ramirez, O.T.; Bolivar, F.; Gosset, G. Metabolic engineering of Escherichia coli for L-tyrosine production by expression of genes coding for the chorismate mutase domain of the native chorismate mutase-prephenate dehydratase and a cyclohexadienyl dehydrogenase from Zymomonas mobilis (2008), Appl. Environ. Microbiol., 74, 3284-3290.
[Lim 2009] Lim, S.; Springstead, J.R.; Yu, M.; Bartkowski, W.; Schroeder, I.; Monbouquette, H.G. Characterization of a key trifunctional enzyme for aromatic amino acid biosynthesis in Archaeoglobus fulgidus (2009), Extremophiles, 13, 191-198.
[Yamada 2008] Yamada, T.; Matsuda, F.; Kasai, K.; Fukuoka, S.; Kitamura, K.; Tozawa, Y.; Miyagawa, H.; Wakasa, K. Mutation of a rice gene encoding a phenylalanine biosynthetic enzyme results in accumulation of phenylalanine and tryptophan (2008), Plant Cell, 20, 1316-1329.
[Vivan 2008] Vivan, A.L.; Caceres, R.A.; Abrego, J.R.; Borges, J.C.; Ruggiero Neto, J.; Ramos, C.H.; de Azevedo, W.F.; Basso, L.A.; Santos, D.S. Structural studies of prephenate dehydratase from Mycobacterium tuberculosis H37Rv by SAXS, ultracentrifugation, and computational analysis (2008), Proteins, 72, 1352-1362.
[Van Vleet 2010] Van Vleet, J.; Kleeb, A.; Kast, P.; Hilvert, D.; Cleland, W.W. 13C isotope effect on the reaction catalyzed by prephenate dehydratase (2010), Biochim. Biophys. Acta, 1804, 752-754.
[Zhou 2010] Zhou, H.; Liao, X.; Wang, T.; Du, G.; Chen, J. Enhanced l-phenylalanine biosynthesis by co-expression of pheA(fbr) and aroF(wt) (2010), Biores. Technol., 101, 4151-4156.
[Tzin 2009] Tzin, V.; Malitsky, S.; Aharoni, A.; Galili, G. Expression of a bacterial bi-functional chorismate mutase/prephenate dehydratase modulates primary and secondary metabolism associated with aromatic amino acids in Arabidopsis (2009), Plant J., 60, 156-167.
[Battilana 2009] Battilana, J.; Costantini, L.; Emanuelli, F.; Sevini, F.; Segala, C.; Moser, S.; Velasco, R.; Versini, G.; Stella Grando, M. The 1-deoxy-D: -xylulose 5-phosphate synthase gene co-localizes with a major QTL affecting monoterpene content in grapevine (2009), Theor. Appl. Genet., 118, 653-669.
[Sharma 2011] Sharma, V.; Joshi, R.; Gulati, A. Seasonal clonal variations and effects of stresses on quality chemicals and prephenate dehydratase enzyme activity in tea (Camellia sinensis) (2011), Eur. Food Res. Technol., 232, 307-317.
[Bross 2011] Bross, C.D.; Corea, O.R.; Kaldis, A.; Menassa, R.; Bernards, M.A.; Kohalmi, S.E. Complementation of the pha2 yeast mutant suggests functional differences for arogenate dehydratases from Arabidopsis thaliana (2011), Plant Physiol. Biochem., 49, 882-890.
[Porat 2004] Porat, I.; Waters, B.W.; Teng, Q.; Whitman, W.B. Two biosynthetic pathways for aromatic amino acids in the archaeon Methanococcus maripaludis (2004), J. Bacteriol., 186, 4940-4950.
[Shin 2014] Shin, M.H.; Ku, H.K.; Song, J.S.; Choi, S.; Son, S.Y.; Kim, H.D.; Kim, S.K.; Park, I.Y.; Lee, S.J. X-ray structure of prephenate dehydratase from Streptococcus mutans (2014), J. Microbiol., 52, 490-495.
[Liu 2013] Liu, S.; Xiao, M.; Zhang, L.; Xu, J.; Ding, Z.; Gu, Z.; Shi, G. Production of L-phenylalanine from glucose by metabolic engineering of wild type Escherichia coli W3110 (2013), Process Biochem., 48, 413-419.
[Wu 2018] Wu, W.B.; Guo, X.L.; Zhang, M.L.; Huang, Q.G.; Qi, F.; Huang, J.Z. Enhancement of L-phenylalanine production in Escherichia coli by heterologous expression of Vitreoscilla hemoglobin (2018), Biotechnol. Appl. Biochem., 65, 476-483 .
[El-Azaz 2016] El-Azaz, J.; de la Torre, F.; Avila, C.; Canovas, F.M. Identification of a small protein domain present in all plant lineages that confers high prephenate dehydratase activity (2016), Plant J., 87, 215-229 .